dTDP-L-rhamnose <=> dTDP-L-dihydrostreptose
KEGG reaction R05516

Equation
dTDP-L-rhamnose <=> dTDP-L-dihydrostreptose

Compounds
  dTDP-L-rhamnose (C03319, C16H26N2O15P2)
  dTDP-L-dihydrostreptose (C03442, C16H26N2O15P2)

Substrate-product pairs
  dTDP-L-rhamnose / dTDP-L-dihydrostreptose (RC01926)

Pathways
  Streptomycin biosynthesis (map00521)
  Metabolic pathways (map01100)
  Biosynthesis of nucleotide sugars (map01250)
